Pathway figure: Polycystic Liver Disease: Pathophysiology, Diagnosis and Treatment
Paper: Polycystic Liver Disease: Pathophysiology, Diagnosis and Treatment. Luiz Fernando Norcia, et al. Hepat Med. 2022;14:135-161. PMC9528914, F1
Text mining of the figure suggests these Homo sapiens genes: BRAP, BRAF, TRA, APC, PC

Caption: Main cell signaling pathways involved in PLD. (A) Normal functioning of the mitogen-activated protein kinase (MAPK) pathway in the liver. (B) Dysfunction of the mitogen-activated protein kinase (MAPK) pathway and influence of intracellular calcium concentration on the pathogenesis of polycystic liver disease. (C) Mammalian target of rapamycin (mTOR) dysfunction and influence of growth factors on the pathogenesis of polycystic liver disease.
